Pathway figure: Global analysis of lysine 2-hydroxyisobutyrylation during Fusarium graminearum infection in maize
Paper: Global analysis of lysine 2-hydroxyisobutyrylation during Fusarium graminearum infection in maize. Kang Zhang, et al. Front Plant Sci. 2022;13:1000039. PMC9521605, F6

Caption: Upregulated Khib-modified proteins enriched in ribosome (A), glycolysis/gluconeogenesis (B), TCA cycle (C), and alpha-linolenic acid metabolism (D) in maize. Green represents the enzyme or protein of maize in this KEGG pathway and the 2-hydroxyisobutyrylated enzymes or proteins identified are highlighted in red.
